Curated chemical-gene interactions, Comparative Toxicogenomics Database
Organism: Mus musculus

Effects on cell and tissue processes:
- [perfluorooctane sulfonic acid affects choline metabolic process] which results in increased abundance of the compound, in Liver (PMID 31926186)

Compound: Trimethyl Ammonium Compounds (MeSH D050337)
